# KCNIP4
Organism: Homo sapiens
Identifier: Q6PIL6
Protein name: Kv channel-interacting protein 4

Regulation collected from pathway and interaction resources:
Signalling regulators without a cited paper, each activates KCNIP4: CTNNB1, LEF1, PAK1, PTK2B [Wang]
AR (Androgen receptor) regulates transcription of KCNIP4 [HTRIdb; PMID 20610535]
CTNNB1 (Catenin beta-1) induces transcription of KCNIP4 [GOA; PMID 24115276]
FOXP3 (Forkhead box protein P3) regulates transcription of KCNIP4 [HTRIdb; PMID 20554955]
NR4A2 (Nuclear receptor subfamily 4 group A member 2) induces transcription of KCNIP4 [GOA; PMID 24115276]
Binding partners, no direction known: COL1A2 [HINT, HuRI, IntAct; PMID 26871637, 32296183]; KCNIP2 [HINT, SPIKE; PMID 17353931, 33961781, 17145710]; PSEN2 [HPRD, Lit-BM-17; PMID 11847232]

Intercellular roles and location: extracellular, intracellular, ion channel, plasma membrane, transmembrane, transmembrane predicted, transporter